MNXR181102: alcohol dehydrogenase [NAD(P)+]

Reaction: (1R,2R,4R)-dihydrocarveol (MNXM1108229) + NADP(+) (MNXM5) = (S)-(-)-citronellal (MNXM6560) + NADPH (MNXM738702)
Not balanced or not checked.
Compounds:
- (1R,2R,4R)-dihydrocarveol (MNXM1108229; chebi:149), C10H18O, charge 0, SMILES C=C(C)[C@@H]1CC[C@@H](C)[C@H](O)C1
- NADP(+) (MNXM5; chebi:58349), C21H25N7O17P3, charge -3, SMILES NC(=O)C1=CC=C[N+]([C@@H]2O[C@H](COP(=O)([O-])OP(=O)([O-])OC[C@H]3O[C@@H](N4C=NC5=C4N=CN=C5N)[C@H](OP(=O)([O-])[O-])[C@@H]3O)[C@@H](O)[C@H]2O)=C1
- (S)-(-)-citronellal (MNXM6560; chebi:368), C10H18O, charge 0, SMILES CC(C)=CCC[C@H](C)CC=O
- NADPH (MNXM738702; chebi:57783), C21H26N7O17P3, charge -4, SMILES NC(=O)C1=CN([C@@H]2O[C@H](COP(=O)([O-])OP(=O)([O-])OC[C@H]3O[C@@H](N4C=NC5=C4N=CN=C5N)[C@H](OP(=O)([O-])[O-])[C@@H]3O)[C@@H](O)[C@H]2O)C=CC1
EC numbers: 1.1.1.71 (alcohol dehydrogenase [NAD(P)(+)])

The same reaction in each source database:
- ModelSEED rxn35766 (alcohol dehydrogenase [NAD(P)+]; ALCOHOL-DEHYDROGENASE-NADP+-RXN.c.metaexp.CPD-10027_CPD-7986_NADP_NADPH; alcohol dehydrogenase [NAD(P)]; alcohol:NAD(P)+ oxidoreductase; aldehyde reductase (NADPH/NADH); retinal reductase): NADP + H+ + (1R,2R,4R)-Dihydrocarveol = NADPH + (S)-(-)-Citronellal
